Relations of Homo sapiens acetyl-CoA(4-) in HumanCyc, through Pathway Commons
Pathway Commons derived these pairs by rule from the database's reactions. Any PMIDs belong to those reactions, and may not test the pair.

acetyl-CoA(4-) is produced from malonyl-CoA(5-) [PMID 10455107, 12123667, 12955715].
acetyl-CoA(4-) is used to produce (S)-malate(2-); 2-acetyl-1-alkyl-sn-glycero-3-phosphocholine; 3,22-dioxochol-4-en-24-oyl-CoA(4-); 3-oxo-5,6-dehydrosuberyl-CoA; 3-oxodecanoyl-CoA(4-); 3-oxohexanoyl-CoA(4-); 5'-deoxyadenosine; L-2-amino-3-oxobutanoic acid zwitterion; L-methionine zwitterion; N-acetoxyarylamine; N-acetyl-2-arylethylamine; N-acetyl-L-glutamate(2-) [PMID 12459178]; N-acetylarylamine; N-monoacetylalkane-alpha,omega-diamine; O-acetylcarnitine; Polysialic acid acetylated at O-7; S(6)-acetyldihydrolipoamide; acetate [PMID 34392, 6109001, 6151837, 7696329, 11322891, 12545200 and 2 more]; acetylcholine [PMID 1339386, 10861222]; heparan sulfate N-acetyl-alpha-D-glucosaminide; malonyl-CoA(5-) [PMID 7732023, 9099716, 10677481, 16854592, 17223360, 18455495 and 5 more]; peptidyl-cysteine.
acetyl-CoA(4-) reacts with (9S,13S)-1a,1b-dinor-10,11-dihydro-12-oxo-15-phytoenoyl-CoA(4-); (R)-carnitine [PMID 3759988, 7829107, 11257506]; (R)-dihydrolipoamide; 1-alkyl-sn-glycero-3-phosphocholine; 2,3-didehydroadipoyl-CoA(5-); 2-arylethylamine; 3-oxo-23,24-bisnorchol-4-en-22-oyl-CoA(4-); 4-hydroxybenzoyl-CoA(4-); L-glutamate(1-) [PMID 12459178, 15050968]; N-phenylhydroxylamine; OPC4-CoA; S-adenosyl-L-methionine zwitterion; alkane-alpha,omega-diamine; alpha-2,8-linked polymer of sialic acid; anilines; butyryl-CoA(4-); choline [PMID 1339386, 10861222]; glycine zwitterion; glyoxylate; heparan sulfate alpha-D-glucosaminide; hydrogencarbonate [PMID 7732023, 9099716, 10677481, 16854592, 17223360, 18455495 and 5 more]; octanoyl-CoA(4-) [PMID 1121274, 1679347, 3194209, 6378901, 8241273]; peptidyl-cysteine.